1-methylguanosine
Danio rerio, Comparative Toxicogenomics Database, MeSH C020770

Effects on cell and tissue processes:
- [[Cadmium co-treated with [Polypropylenes results in increased abundance of Microplastics]] affects metabolic process] which results in decreased abundance of 1-methylguanosine, in Intestines (PMID 39288879)
- [[Cadmium co-treated with [Polyvinyl Chloride results in increased abundance of Microplastics]] affects metabolic process] which results in decreased abundance of 1-methylguanosine, in Intestines (PMID 39288879)
